Glycerophospholipid metabolism in Erythrobacter litoralis (strain HTCC2594)

Class: Membrane lipid metabolism

Member: Glycerol-3-phosphate dehydrogenase [NAD(P)+], gene gpsA (ELI_09165), UniProt Q2N8R6, EC 1.1.1.94
  dihydroxyacetone phosphate + NADH + H(+) => sn-glycerol 3-phosphate + NAD(+) [RHEA:11092]
  dihydroxyacetone phosphate + NADPH + H(+) => sn-glycerol 3-phosphate + NADP(+) [RHEA:11096]
  Location: Cytoplasm
  Evidence for the pathway: by sequence model
